A biochemical reaction

Equation
Acyl-CoA + 1-Acylglycerophosphoinositol <=> CoA + 1-Phosphatidyl-D-myo-inositol

Compounds
- CoA (C00010, C21H36N7O16P3S)
- Acyl-CoA (C00040, C22H35N7O17P3SR)
- 1-Phosphatidyl-D-myo-inositol (C01194, C11H17O13PR2)
- 1-Acylglycerophosphoinositol (C03819, C10H18O12PR)

Substrate-product pairs
- CoA / Acyl-CoA (RC00004)
- 1-Phosphatidyl-D-myo-inositol / 1-Acylglycerophosphoinositol (RC00037)

Pathways
- Glycerophospholipid metabolism (map00564)

The reaction described above: acyl-CoA:1-acyl-sn-glycero-3-phosphoinositol O-acyltransferase
KEGG reaction R09034

Enzymes
- (EC 2.3.1.-)

Orthologs
- lysocardiolipin and lysophospholipid acyltransferase (LCLAT1, AGPAT8, K13513): human LCLAT1; Arabidopsis LPAT4, LPAT5
- lysophospholipid acyltransferase 7 (MBOAT7, K13516): human MBOAT7
- lysophospholipid acyltransferase (LPT1, ALE1, K13519): budding yeast ALE1; Arabidopsis LPLAT1, LPLAT2
- lysophosphatidic acid acyltransferase / lysophosphatidylinositol acyltransferase (AGPAT3_4, K13523): human AGPAT3, AGPAT4; Arabidopsis LPAT3, LPAT2
